Biosynthesis pathway of HBGAs
Histo-blood group antigen-binding specificities of human rotaviruses are associated with gastroenteritis but not with in vitro infection. Laure Barbé, et al. Sci Rep. 2018;8:12961. PMC6113245, F1

Biosynthesis pathway of HBGAs. HBGAs are synthesized by sequential addition of a monosaccharide to the terminal disaccharide of a precursor glycan. The synthesis pathways with type 1 and 2 precursors are considered here. Glycosidic linkages are separated by a forward slash to specify the pathway for different chains. The FUT2 and FUT3 fucosyltransferases drive the biosynthesis of secretor (Se) and Lewis (Le) antigens respectively by catalyzing the linkage-specific addition of α-fucose residues. Enzymes A and B catalyze the linkage-specific addition of N-acetylgalactosamine and galactose, respectively. Additions of glycans by enzymes A, B and FUT2 to the galactose residue of the precursor result in ABH HBGAs. Addition of α-fucose to the N-acetylglucosamine residue by FUT3 enzyme yields Lewis antigens (Lewis a/x, Lewis b/y, A Lewis b/y, B Lewis b/y).

Automatic matches of the figure's words to Homo sapiens gene names (unchecked): FUT2, FUT3, HT
